Organism: Helicobacter pylori (strain Shi470)

Member: Serine hydroxymethyltransferase, gene glyA (HPSH_00930), UniProt B2US14, EC 2.1.2.1
  (6R)-5,10-methylene-5,6,7,8-tetrahydrofolate + glycine + H2O = (6S)-5,6,7,8-tetrahydrofolate + L-serine [RHEA:15481]
  Cofactors: pyridoxal 5'-phosphate
  Location: Cytoplasm
  Evidence for the pathway: by sequence model

Pathway: tetrahydrofolate interconversion (one-carbon metabolism) in Helicobacter pylori (strain Shi470).
